copper histidine
Homo sapiens, Comparative Toxicogenomics Database, MeSH C098468

Copper histidine results in increased expression of mRNA:
- FASN, FDFT1, HMGCR, HMGCS1, LDLR, MT2A (PMID 24170205)

Copper histidine results in increased expression of protein:
- CP (PMID 22695177)

Interactions in context:
- bathocuproine sulfonate inhibits the reaction [copper histidine results in increased expression of FASN mRNA] (PMID 24170205)
- bathocuproine sulfonate inhibits the reaction [copper histidine results in increased expression of LDLR mRNA] (PMID 24170205)

Effects on cell and tissue processes:
- copper histidine results in increased positive regulation of cell death, in HEK293 Cells (PMID 23556474)
- copper histidine results in increased reactive oxygen species biosynthetic process, in Jurkat Cells (PMID 24170205)
